Regulator: SLF2 (SMC5/6 complex localization factor 2)
Species: Homo sapiens
Database: CollecTRI2
Regulator class: candidate transcription cofactor
Content: signed links from curated resources and from text mining of abstracts (ExTRI2); counts in brackets are statements of an increase or a decrease

Activated targets (1):
- CHEK1 (checkpoint kinase 1): ExTRI2; PMID 37485814
